Data on one enzyme class from the literature (BRENDA)
Natural substrates and products in Streptomyces hygroscopicus subsp. jinggangensis: GTP + valienol 1-phosphate -> diphosphate + GDP-valienol [Yang 2011]; ValB efficiently catalyzes the conversion of valienol 1-phosphate to its nucleotidyl diphosphate derivatives, other unsaturated carbasugar phosphates are poor substrates. Purine-based nucleotidyltriphosphates ATP and GTP are more efficiently used as nucleotidyl donor than the pyrimidine-based CTP, dTTP, and UTP [Yang 2011]
Substrates and products in Streptomyces hygroscopicus subsp. jinggangensis: ATP + D-glucose 1-phosphate -> diphosphate + GDP-D-glucose [Yang 2011]; CTP + valienol 1-phosphate -> diphosphate + CDP-valienol [Yang 2011]
Metals and ions in Streptomyces hygroscopicus subsp. jinggangensis: Ca2+ (able to rescue the activity of the EDTA-treated enzyme) [Yang 2011]; Mg2+ (able to rescue the activity of the EDTA-treated enzyme) [Yang 2011]; Mn2+ (able to rescue the activity of the EDTA-treated enzyme) [Yang 2011]; divalent cation Mg2+, Mn2+, or Co2+ required, Fe2+, Cu2+, Ca2+, Zn2+, and Ni2+ are inactive [Yang 2011]
Function in Streptomyces hygroscopicus subsp. jinggangensis: physiological function (inactivation of ValB abolishes production of validamycin A and validoxylamine A) [Yang 2011]
Subunits in Streptomyces hygroscopicus subsp. jinggangensis: x * 45000, SDS-PAGE [Yang 2011]
Molecular weight in Streptomyces hygroscopicus subsp. jinggangensis: 45000 Da (x * 45000, SDS-PAGE) [Yang 2011]
Cloning in Streptomyces hygroscopicus subsp. jinggangensis: expression in Escherichia coli [Yang 2011]
Substrates and products in Streptomyces hygroscopicus: ATP + valienol 1-phosphate -> diphosphate + ADP-valienol [Asamizu 2011]; CTP + valienol 1-phosphate -> diphosphate + CDP-valienol [Asamizu 2011]; dTTP + valienol 1-phosphate -> diphosphate + dTDP-valienol [Asamizu 2011]; GTP + valienol 1-phosphate -> diphosphate + GDP-valienol [Asamizu 2011]; in reactions containing 1 mM Mg2+, the enzyme effectively catalyzes the conversion of valienol 1-phosphate to GDP-valienol and less effectively to ADP-valienol or other NDP derivatives. In reactions containing 10 mM Mg2+ the enzyme more effectively uses ATP as nucleotidyl donor than GTP or other NTPs [Asamizu 2011]; UTP + valienol 1-phosphate -> diphosphate + UDP-valienol [Asamizu 2011]
Metals and ions in Streptomyces hygroscopicus: Mg2+ (in reactions containing 1 mM Mg2+, the enzyme effectively catalyzes the conversion of valienol 1-phosphate to GDP-valienol and less effectively to ADP-valienol or other NDP derivatives. In reactions containing 10 mM Mg2+ the enzyme more effectively uses ATP as nucleotidyl donor than GTP or other NTPs) [Asamizu 2011]
Substrates and products in Streptomyces hygroscopicus 5008: ATP + valienol 1-phosphate -> diphosphate + ADP-valienol [Asamizu 2011]; CTP + valienol 1-phosphate -> diphosphate + CDP-valienol [Asamizu 2011]; dTTP + valienol 1-phosphate -> diphosphate + dTDP-valienol [Asamizu 2011]; GTP + valienol 1-phosphate -> diphosphate + GDP-valienol [Asamizu 2011]; in reactions containing 1 mM Mg2+, the enzyme effectively catalyzes the conversion of valienol 1-phosphate to GDP-valienol and less effectively to ADP-valienol or other NDP derivatives. In reactions containing 10 mM Mg2+ the enzyme more effectively uses ATP as nucleotidyl donor than GTP or other NTPs [Asamizu 2011]
Natural substrates and products in Streptomyces hygroscopicus subsp. jinggangensis 5008: GTP + valienol 1-phosphate -> diphosphate + GDP-valienol [Yang 2011]; ValB efficiently catalyzes the conversion of valienol 1-phosphate to its nucleotidyl diphosphate derivatives, other unsaturated carbasugar phosphates are poor substrates. Purine-based nucleotidyltriphosphates ATP and GTP are more efficiently used as nucleotidyl donor than the pyrimidine-based CTP, dTTP, and UTP [Yang 2011]
Substrates and products in Streptomyces hygroscopicus subsp. jinggangensis 5008: ATP + D-glucose 1-phosphate -> diphosphate + GDP-D-glucose [Yang 2011]; CTP + valienol 1-phosphate -> diphosphate + CDP-valienol [Yang 2011]

Enzyme: EC 2.7.7.91: valienol-1-phosphate guanylyltransferase.
MetaCyc pathways: validamycin biosynthesis
Protein in Streptomyces hygroscopicus subsp. jinggangensis: valB (Q3T6E3) [Yang 2011]
Names used in Streptomyces hygroscopicus subsp. jinggangensis: ValB [Yang 2011]
Protein in Streptomyces hygroscopicus: studied in [Asamizu 2011]
Names used in Streptomyces hygroscopicus: VldB [Asamizu 2011]
Protein in Streptomyces hygroscopicus 5008: studied in [Asamizu 2011]
Protein in Streptomyces hygroscopicus subsp. jinggangensis 5008: valB (Q3T6E3) [Yang 2011]

References:
[Asamizu 2011] Asamizu, S.; Yang, J.; Almabruk, K.H.; Mahmud, T. Pseudoglycosyltransferase catalyzes nonglycosidic C-N coupling in validamycin a biosynthesis (2011), J. Am. Chem. Soc., 133, 12124-12135.
[Yang 2011] Yang, J.; Xu, H.; Zhang, Y.; Bai, L.; Deng, Z.; Mahmud, T. Nucleotidylation of unsaturated carbasugar in validamycin biosynthesis (2011), Org. Biomol. Chem., 9, 438-449.